# syringin beta-D-glucosidase
KEGG reaction R03604

Equation:
Syringin + H2O <=> Sinapyl alcohol + D-Glucose

Compounds:
* H2O (C00001, H2O)
* D-Glucose (C00031, C6H12O6)
* Syringin (C01533, C17H24O9)
* Sinapyl alcohol (C02325, C11H14O4)

Substrate-product pairs:
* Syringin / Sinapyl alcohol (RC00171)
* D-Glucose / Syringin (RC00714)

Pathways:
* Phenylpropanoid biosynthesis (map00940)

Enzymes:
* coniferin beta-glucosidase (EC 3.2.1.126)
